Pathway figure: The signaling pathway affecting rRNA synthesis following resistance exercise and where CWI might interfere with this pathway
Paper: Impact of resistance exercise on ribosome biogenesis is acutely regulated by post‐exercise recovery strategies. Vandré C. Figueiredo, et al. Physiol Rep. 2016 Jan;4(2):e12670. PMC4760384, F6
Automatic matches of the figure's words to Homo sapiens gene names (unchecked): MAPK12, CDK4, MYC, MAPK13, CCND1, RRN3, MAPK11, MAPK1, MAPK3, MAPK14, MKNK1

Caption: Schematic representation of the signaling pathway affecting rRNA synthesis following resistance exercise and where CWI might interfere with this pathway.
